Dikicioglu2018 - Genome-scale metabolic model of Saccharomyces cerevisiae including comprehensive iron metabolism network (BioModels MODEL1709260000): Transport reactions (part 8 of 8)
Organism: Saccharomyces cerevisiae S288C
1308 reactions and 234 genes.
The model assigns no subsystems; reactions are grouped by the KEGG pathway of their KEGG reaction, so a group may be only a fragment of its pathway.

- phosphatidyl-L-serine (1-18:1, 2-18:1) [endoplasmic reticulum membrane] ⇌ phosphatidyl-L-serine (1-18:1, 2-18:1) [Golgi membrane]. phosphatidyl-L-serine (1-18:1, 2-18:1) transport, ER membrane-Golgi membrane, no gene assigned.
- phosphatidyl-L-serine (1-16:0, 2-16:1) [endoplasmic reticulum membrane] ⇌ phosphatidyl-L-serine (1-16:0, 2-16:1) [vacuolar membrane]. phosphatidyl-L-serine (1-16:0, 2-16:1) transport, ER membrane-vacuolar membrane, no gene assigned.
- phosphatidyl-L-serine (1-16:1, 2-16:1) [endoplasmic reticulum membrane] ⇌ phosphatidyl-L-serine (1-16:1, 2-16:1) [vacuolar membrane]. phosphatidyl-L-serine (1-16:1, 2-16:1) transport, ER membrane-vacuolar membrane, no gene assigned.
- phosphatidyl-L-serine (1-18:0, 2-16:1) [endoplasmic reticulum membrane] ⇌ phosphatidyl-L-serine (1-18:0, 2-16:1) [vacuolar membrane]. phosphatidyl-L-serine (1-18:0, 2-16:1) transport, ER membrane-vacuolar membrane, no gene assigned.
- phosphatidyl-L-serine (1-18:1, 2-16:1) [endoplasmic reticulum membrane] ⇌ phosphatidyl-L-serine (1-18:1, 2-16:1) [vacuolar membrane]. phosphatidyl-L-serine (1-18:1, 2-16:1) transport, ER membrane-vacuolar membrane, no gene assigned.
- phosphatidyl-L-serine (1-16:0, 2-18:1) [endoplasmic reticulum membrane] ⇌ phosphatidyl-L-serine (1-16:0, 2-18:1) [vacuolar membrane]. phosphatidyl-L-serine (1-16:0, 2-18:1) transport, ER membrane-vacuolar membrane, no gene assigned.
- phosphatidyl-L-serine (1-16:1, 2-18:1) [endoplasmic reticulum membrane] ⇌ phosphatidyl-L-serine (1-16:1, 2-18:1) [vacuolar membrane]. phosphatidyl-L-serine (1-16:1, 2-18:1) transport, ER membrane-vacuolar membrane, no gene assigned.
- phosphatidyl-L-serine (1-18:0, 2-18:1) [endoplasmic reticulum membrane] ⇌ phosphatidyl-L-serine (1-18:0, 2-18:1) [vacuolar membrane]. phosphatidyl-L-serine (1-18:0, 2-18:1) transport, ER membrane-vacuolar membrane, no gene assigned.
- phosphatidyl-L-serine (1-18:1, 2-18:1) [endoplasmic reticulum membrane] ⇌ phosphatidyl-L-serine (1-18:1, 2-18:1) [vacuolar membrane]. phosphatidyl-L-serine (1-18:1, 2-18:1) transport, ER membrane-vacuolar membrane, no gene assigned.
- 1-phosphatidyl-1D-myo-inositol 3-phosphate (1-16:0, 2-16:1) [vacuolar membrane] ⇌ 1-phosphatidyl-1D-myo-inositol 3-phosphate (1-16:0, 2-16:1) [endoplasmic reticulum membrane]. 1-phosphatidyl-1D-myo-inositol 3-phosphate (1-16:0, 2-16:1) transport, vacuolar membrane-ER membrane, no gene assigned.
- 1-phosphatidyl-1D-myo-inositol 3-phosphate (1-16:1, 2-16:1) [vacuolar membrane] ⇌ 1-phosphatidyl-1D-myo-inositol 3-phosphate (1-16:1, 2-16:1) [endoplasmic reticulum membrane]. 1-phosphatidyl-1D-myo-inositol 3-phosphate (1-16:1, 2-16:1) transport, vacuolar membrane-ER membrane, no gene assigned.
- 1-phosphatidyl-1D-myo-inositol 3-phosphate (1-18:0, 2-16:1) [vacuolar membrane] ⇌ 1-phosphatidyl-1D-myo-inositol 3-phosphate (1-18:0, 2-16:1) [endoplasmic reticulum membrane]. 1-phosphatidyl-1D-myo-inositol 3-phosphate (1-18:0, 2-16:1) transport, vacuolar membrane-ER membrane, no gene assigned.
- 1-phosphatidyl-1D-myo-inositol 3-phosphate (1-18:1, 2-16:1) [vacuolar membrane] ⇌ 1-phosphatidyl-1D-myo-inositol 3-phosphate (1-18:1, 2-16:1) [endoplasmic reticulum membrane]. 1-phosphatidyl-1D-myo-inositol 3-phosphate (1-18:1, 2-16:1) transport, vacuolar membrane-ER membrane, no gene assigned.
- 1-phosphatidyl-1D-myo-inositol 3-phosphate (1-16:0, 2-18:1) [vacuolar membrane] ⇌ 1-phosphatidyl-1D-myo-inositol 3-phosphate (1-16:0, 2-18:1) [endoplasmic reticulum membrane]. 1-phosphatidyl-1D-myo-inositol 3-phosphate (1-16:0, 2-18:1) transport, vacuolar membrane-ER membrane, no gene assigned.
- 1-phosphatidyl-1D-myo-inositol 3-phosphate (1-16:1, 2-18:1) [vacuolar membrane] ⇌ 1-phosphatidyl-1D-myo-inositol 3-phosphate (1-16:1, 2-18:1) [endoplasmic reticulum membrane]. 1-phosphatidyl-1D-myo-inositol 3-phosphate (1-16:1, 2-18:1) transport, vacuolar membrane-ER membrane, no gene assigned.
- 1-phosphatidyl-1D-myo-inositol 3-phosphate (1-18:0, 2-18:1) [vacuolar membrane] ⇌ 1-phosphatidyl-1D-myo-inositol 3-phosphate (1-18:0, 2-18:1) [endoplasmic reticulum membrane]. 1-phosphatidyl-1D-myo-inositol 3-phosphate (1-18:0, 2-18:1) transport, vacuolar membrane-ER membrane, no gene assigned.
- 1-phosphatidyl-1D-myo-inositol 3-phosphate (1-18:1, 2-18:1) [vacuolar membrane] ⇌ 1-phosphatidyl-1D-myo-inositol 3-phosphate (1-18:1, 2-18:1) [endoplasmic reticulum membrane]. 1-phosphatidyl-1D-myo-inositol 3-phosphate (1-18:1, 2-18:1) transport, vacuolar membrane-ER membrane, no gene assigned.
- phosphatidylcholine (1-16:0, 2-16:1) [endoplasmic reticulum membrane] ⇌ phosphatidylcholine (1-16:0, 2-16:1) [cell envelope]. phosphatidylcholine (1-16:0, 2-16:1) transport, ER membrane-cell envelope, no gene assigned.
- phosphatidylcholine (1-16:1, 2-16:1) [endoplasmic reticulum membrane] ⇌ phosphatidylcholine (1-16:1, 2-16:1) [cell envelope]. phosphatidylcholine (1-16:1, 2-16:1) transport, ER membrane-cell envelope, no gene assigned.
- phosphatidylcholine (1-18:0, 2-16:1) [endoplasmic reticulum membrane] ⇌ phosphatidylcholine (1-18:0, 2-16:1) [cell envelope]. phosphatidylcholine (1-18:0, 2-16:1) transport, ER membrane-cell envelope, no gene assigned.
- phosphatidylcholine (1-18:1, 2-16:1) [endoplasmic reticulum membrane] ⇌ phosphatidylcholine (1-18:1, 2-16:1) [cell envelope]. phosphatidylcholine (1-18:1, 2-16:1) transport, ER membrane-cell envelope, no gene assigned.
- phosphatidylcholine (1-16:0, 2-18:1) [endoplasmic reticulum membrane] ⇌ phosphatidylcholine (1-16:0, 2-18:1) [cell envelope]. phosphatidylcholine (1-16:0, 2-18:1) transport, ER membrane-cell envelope, no gene assigned.
- phosphatidylcholine (1-16:1, 2-18:1) [endoplasmic reticulum membrane] ⇌ phosphatidylcholine (1-16:1, 2-18:1) [cell envelope]. phosphatidylcholine (1-16:1, 2-18:1) transport, ER membrane-cell envelope, no gene assigned.
- phosphatidylcholine (1-18:0, 2-18:1) [endoplasmic reticulum membrane] ⇌ phosphatidylcholine (1-18:0, 2-18:1) [cell envelope]. phosphatidylcholine (1-18:0, 2-18:1) transport, ER membrane-cell envelope, no gene assigned.
- phosphatidylcholine (1-18:1, 2-18:1) [endoplasmic reticulum membrane] ⇌ phosphatidylcholine (1-18:1, 2-18:1) [cell envelope]. phosphatidylcholine (1-18:1, 2-18:1) transport, ER membrane-cell envelope, no gene assigned.
- phosphatidyl-L-serine (1-16:0, 2-16:1) [endoplasmic reticulum membrane] ⇌ phosphatidyl-L-serine (1-16:0, 2-16:1) [cell envelope]. phosphatidyl-L-serine (1-16:0, 2-16:1) transport, ER membrane-cell envelope, no gene assigned.
- phosphatidyl-L-serine (1-16:1, 2-16:1) [endoplasmic reticulum membrane] ⇌ phosphatidyl-L-serine (1-16:1, 2-16:1) [cell envelope]. phosphatidyl-L-serine (1-16:1, 2-16:1) transport, ER membrane-cell envelope, no gene assigned.
- phosphatidyl-L-serine (1-18:0, 2-16:1) [endoplasmic reticulum membrane] ⇌ phosphatidyl-L-serine (1-18:0, 2-16:1) [cell envelope]. phosphatidyl-L-serine (1-18:0, 2-16:1) transport, ER membrane-cell envelope, no gene assigned.
- phosphatidyl-L-serine (1-18:1, 2-16:1) [endoplasmic reticulum membrane] ⇌ phosphatidyl-L-serine (1-18:1, 2-16:1) [cell envelope]. phosphatidyl-L-serine (1-18:1, 2-16:1) transport, ER membrane-cell envelope, no gene assigned.
- phosphatidyl-L-serine (1-16:0, 2-18:1) [endoplasmic reticulum membrane] ⇌ phosphatidyl-L-serine (1-16:0, 2-18:1) [cell envelope]. phosphatidyl-L-serine (1-16:0, 2-18:1) transport, ER membrane-cell envelope, no gene assigned.
- phosphatidyl-L-serine (1-16:1, 2-18:1) [endoplasmic reticulum membrane] ⇌ phosphatidyl-L-serine (1-16:1, 2-18:1) [cell envelope]. phosphatidyl-L-serine (1-16:1, 2-18:1) transport, ER membrane-cell envelope, no gene assigned.
- phosphatidyl-L-serine (1-18:0, 2-18:1) [endoplasmic reticulum membrane] ⇌ phosphatidyl-L-serine (1-18:0, 2-18:1) [cell envelope]. phosphatidyl-L-serine (1-18:0, 2-18:1) transport, ER membrane-cell envelope, no gene assigned.
- phosphatidyl-L-serine (1-18:1, 2-18:1) [endoplasmic reticulum membrane] ⇌ phosphatidyl-L-serine (1-18:1, 2-18:1) [cell envelope]. phosphatidyl-L-serine (1-18:1, 2-18:1) transport, ER membrane-cell envelope, no gene assigned.
- lignoceric acid [cell envelope] ⇌ lignoceric acid [endoplasmic reticulum membrane]. lignoceric acid transport, cell envelope-ER membrane, no gene assigned.
- lignoceric acid [endoplasmic reticulum membrane] ⇌ lignoceric acid [lipid particle]. lignoceric acid transport, ER membrane-lipid particle, no gene assigned.
- lignoceric acid [endoplasmic reticulum membrane] ⇌ lignoceric acid [endoplasmic reticulum]. lignoceric acid transport, ER membrane-ER, no gene assigned.
- cerotic acid [cell envelope] ⇌ cerotic acid [endoplasmic reticulum membrane]. cerotic acid transport, cell envelope-ER membrane, no gene assigned.
- cerotic acid [endoplasmic reticulum membrane] ⇌ cerotic acid [lipid particle]. cerotic acid transport, ER membrane-lipid particle, no gene assigned.
- cerotic acid [endoplasmic reticulum membrane] ⇌ cerotic acid [endoplasmic reticulum]. cerotic acid transport, ER membrane-ER, no gene assigned.
- phosphatidate (1-16:0, 2-16:1) [cell envelope] ⇌ phosphatidate (1-16:0, 2-16:1) [endoplasmic reticulum membrane]. phosphatidate (1-16:0, 2-16:1) transport, cell envelope-ER membrane, no gene assigned.
- phosphatidate (1-16:0, 2-16:1) [endoplasmic reticulum membrane] ⇌ phosphatidate (1-16:0, 2-16:1) [mitochondrial membrane]. phosphatidate (1-16:0, 2-16:1) transport, ER membrane-mitochondrial membrane, no gene assigned.
- phosphatidate (1-16:0, 2-16:1) [endoplasmic reticulum membrane] ⇌ phosphatidate (1-16:0, 2-16:1) [Golgi membrane]. phosphatidate (1-16:0, 2-16:1) transport, ER membrane-Golgi membrane, no gene assigned.
- phosphatidate (1-16:0, 2-16:1) [endoplasmic reticulum membrane] ⇌ phosphatidate (1-16:0, 2-16:1) [vacuolar membrane]. phosphatidate (1-16:0, 2-16:1) transport, ER membrane-vacuolar membrane, no gene assigned.
- phosphatidate (1-16:1, 2-16:1) [cell envelope] ⇌ phosphatidate (1-16:1, 2-16:1) [endoplasmic reticulum membrane]. phosphatidate (1-16:1, 2-16:1) transport, cell envelope-ER membrane, no gene assigned.
- phosphatidate (1-16:1, 2-16:1) [endoplasmic reticulum membrane] ⇌ phosphatidate (1-16:1, 2-16:1) [mitochondrial membrane]. phosphatidate (1-16:1, 2-16:1) transport, ER membrane-mitochondrial membrane, no gene assigned.
- phosphatidate (1-16:1, 2-16:1) [endoplasmic reticulum membrane] ⇌ phosphatidate (1-16:1, 2-16:1) [Golgi membrane]. phosphatidate (1-16:1, 2-16:1) transport, ER membrane-Golgi membrane, no gene assigned.
- phosphatidate (1-16:1, 2-16:1) [endoplasmic reticulum membrane] ⇌ phosphatidate (1-16:1, 2-16:1) [vacuolar membrane]. phosphatidate (1-16:1, 2-16:1) transport, ER membrane-vacuolar membrane, no gene assigned.
- phosphatidate (1-18:0, 2-16:1) [cell envelope] ⇌ phosphatidate (1-18:0, 2-16:1) [endoplasmic reticulum membrane]. phosphatidate (1-18:0, 2-16:1) transport, cell envelope-ER membrane, no gene assigned.
- phosphatidate (1-18:0, 2-16:1) [endoplasmic reticulum membrane] ⇌ phosphatidate (1-18:0, 2-16:1) [mitochondrial membrane]. phosphatidate (1-18:0, 2-16:1) transport, ER membrane-mitochondrial membrane, no gene assigned.
- phosphatidate (1-18:0, 2-16:1) [endoplasmic reticulum membrane] ⇌ phosphatidate (1-18:0, 2-16:1) [Golgi membrane]. phosphatidate (1-18:0, 2-16:1) transport, ER membrane-Golgi membrane, no gene assigned.
- phosphatidate (1-18:0, 2-16:1) [endoplasmic reticulum membrane] ⇌ phosphatidate (1-18:0, 2-16:1) [vacuolar membrane]. phosphatidate (1-18:0, 2-16:1) transport, ER membrane-vacuolar membrane, no gene assigned.
- phosphatidate (1-18:1, 2-16:1) [cell envelope] ⇌ phosphatidate (1-18:1, 2-16:1) [endoplasmic reticulum membrane]. phosphatidate (1-18:1, 2-16:1) transport, cell envelope-ER membrane, no gene assigned.
- phosphatidate (1-18:1, 2-16:1) [endoplasmic reticulum membrane] ⇌ phosphatidate (1-18:1, 2-16:1) [mitochondrial membrane]. phosphatidate (1-18:1, 2-16:1) transport, ER membrane-mitochondrial membrane, no gene assigned.
- phosphatidate (1-18:1, 2-16:1) [endoplasmic reticulum membrane] ⇌ phosphatidate (1-18:1, 2-16:1) [Golgi membrane]. phosphatidate (1-18:1, 2-16:1) transport, ER membrane-Golgi membrane, no gene assigned.
- phosphatidate (1-18:1, 2-16:1) [endoplasmic reticulum membrane] ⇌ phosphatidate (1-18:1, 2-16:1) [vacuolar membrane]. phosphatidate (1-18:1, 2-16:1) transport, ER membrane-vacuolar membrane, no gene assigned.
- 1-phosphatidyl-1D-myo-inositol 4-phosphate (1-16:0, 2-16:1) [cell envelope] ⇌ 1-phosphatidyl-1D-myo-inositol 4-phosphate (1-16:0, 2-16:1) [endoplasmic reticulum membrane]. 1-phosphatidyl-1D-myo-inositol 4-phosphate (1-16:0, 2-16:1) transport, cell envelope-ER membrane, no gene assigned.
- 1-phosphatidyl-1D-myo-inositol 4-phosphate (1-16:1, 2-16:1) [cell envelope] ⇌ 1-phosphatidyl-1D-myo-inositol 4-phosphate (1-16:1, 2-16:1) [endoplasmic reticulum membrane]. 1-phosphatidyl-1D-myo-inositol 4-phosphate (1-16:1, 2-16:1) transport, cell envelope-ER membrane, no gene assigned.
- 1-phosphatidyl-1D-myo-inositol 4-phosphate (1-18:0, 2-16:1) [cell envelope] ⇌ 1-phosphatidyl-1D-myo-inositol 4-phosphate (1-18:0, 2-16:1) [endoplasmic reticulum membrane]. 1-phosphatidyl-1D-myo-inositol 4-phosphate (1-18:0, 2-16:1) transport, cell envelope-ER membrane, no gene assigned.
- 1-phosphatidyl-1D-myo-inositol 4-phosphate (1-18:1, 2-16:1) [cell envelope] ⇌ 1-phosphatidyl-1D-myo-inositol 4-phosphate (1-18:1, 2-16:1) [endoplasmic reticulum membrane]. 1-phosphatidyl-1D-myo-inositol 4-phosphate (1-18:1, 2-16:1) transport, cell envelope-ER membrane, no gene assigned.
- 1-phosphatidyl-1D-myo-inositol 4-phosphate (1-16:0, 2-18:1) [cell envelope] ⇌ 1-phosphatidyl-1D-myo-inositol 4-phosphate (1-16:0, 2-18:1) [endoplasmic reticulum membrane]. 1-phosphatidyl-1D-myo-inositol 4-phosphate (1-16:0, 2-18:1) transport, cell envelope-ER membrane, no gene assigned.
- 1-phosphatidyl-1D-myo-inositol 4-phosphate (1-16:1, 2-18:1) [cell envelope] ⇌ 1-phosphatidyl-1D-myo-inositol 4-phosphate (1-16:1, 2-18:1) [endoplasmic reticulum membrane]. 1-phosphatidyl-1D-myo-inositol 4-phosphate (1-16:1, 2-18:1) transport, cell envelope-ER membrane, no gene assigned.
- 1-phosphatidyl-1D-myo-inositol 4-phosphate (1-18:0, 2-18:1) [cell envelope] ⇌ 1-phosphatidyl-1D-myo-inositol 4-phosphate (1-18:0, 2-18:1) [endoplasmic reticulum membrane]. 1-phosphatidyl-1D-myo-inositol 4-phosphate (1-18:0, 2-18:1) transport, cell envelope-ER membrane, no gene assigned.
- 1-phosphatidyl-1D-myo-inositol 4-phosphate (1-18:1, 2-18:1) [cell envelope] ⇌ 1-phosphatidyl-1D-myo-inositol 4-phosphate (1-18:1, 2-18:1) [endoplasmic reticulum membrane]. 1-phosphatidyl-1D-myo-inositol 4-phosphate (1-18:1, 2-18:1) transport, cell envelope-ER membrane, no gene assigned.
- 1-phosphatidyl-1D-myo-inositol 4,5-bisphosphate (1-16:0, 2-16:1) [cell envelope] ⇌ 1-phosphatidyl-1D-myo-inositol 4,5-bisphosphate (1-16:0, 2-16:1) [endoplasmic reticulum membrane]. 1-phosphatidyl-1D-myo-inositol 4,5-bisphosphate (1-16:0, 2-16:1) transport, cell envelope-ER membrane, no gene assigned.
- 1-phosphatidyl-1D-myo-inositol 4,5-bisphosphate (1-16:1, 2-16:1) [cell envelope] ⇌ 1-phosphatidyl-1D-myo-inositol 4,5-bisphosphate (1-16:1, 2-16:1) [endoplasmic reticulum membrane]. 1-phosphatidyl-1D-myo-inositol 4,5-bisphosphate (1-16:1, 2-16:1) transport, cell envelope-ER membrane, no gene assigned.
- 1-phosphatidyl-1D-myo-inositol 4,5-bisphosphate (1-18:0, 2-16:1) [cell envelope] ⇌ 1-phosphatidyl-1D-myo-inositol 4,5-bisphosphate (1-18:0, 2-16:1) [endoplasmic reticulum membrane]. 1-phosphatidyl-1D-myo-inositol 4,5-bisphosphate (1-18:0, 2-16:1) transport, cell envelope-ER membrane, no gene assigned.
- 1-phosphatidyl-1D-myo-inositol 4,5-bisphosphate (1-18:1, 2-16:1) [cell envelope] ⇌ 1-phosphatidyl-1D-myo-inositol 4,5-bisphosphate (1-18:1, 2-16:1) [endoplasmic reticulum membrane]. 1-phosphatidyl-1D-myo-inositol 4,5-bisphosphate (1-18:1, 2-16:1) transport, cell envelope-ER membrane, no gene assigned.
- 1-phosphatidyl-1D-myo-inositol 4,5-bisphosphate (1-16:0, 2-18:1) [cell envelope] ⇌ 1-phosphatidyl-1D-myo-inositol 4,5-bisphosphate (1-16:0, 2-18:1) [endoplasmic reticulum membrane]. 1-phosphatidyl-1D-myo-inositol 4,5-bisphosphate (1-16:0, 2-18:1) transport, cell envelope-ER membrane, no gene assigned.
- 1-phosphatidyl-1D-myo-inositol 4,5-bisphosphate (1-16:1, 2-18:1) [cell envelope] ⇌ 1-phosphatidyl-1D-myo-inositol 4,5-bisphosphate (1-16:1, 2-18:1) [endoplasmic reticulum membrane]. 1-phosphatidyl-1D-myo-inositol 4,5-bisphosphate (1-16:1, 2-18:1) transport, cell envelope-ER membrane, no gene assigned.
- 1-phosphatidyl-1D-myo-inositol 4,5-bisphosphate (1-18:0, 2-18:1) [cell envelope] ⇌ 1-phosphatidyl-1D-myo-inositol 4,5-bisphosphate (1-18:0, 2-18:1) [endoplasmic reticulum membrane]. 1-phosphatidyl-1D-myo-inositol 4,5-bisphosphate (1-18:0, 2-18:1) transport, cell envelope-ER membrane, no gene assigned.
- 1-phosphatidyl-1D-myo-inositol 4,5-bisphosphate (1-18:1, 2-18:1) [cell envelope] ⇌ 1-phosphatidyl-1D-myo-inositol 4,5-bisphosphate (1-18:1, 2-18:1) [endoplasmic reticulum membrane]. 1-phosphatidyl-1D-myo-inositol 4,5-bisphosphate (1-18:1, 2-18:1) transport, cell envelope-ER membrane, no gene assigned.
- zymosteryl palmitoleate [endoplasmic reticulum membrane] ⇌ zymosteryl palmitoleate [cell envelope]. zymosteryl palmitoleate transport, ER membrane-cell envelope, no gene assigned.
- zymosteryl oleate [endoplasmic reticulum membrane] ⇌ zymosteryl oleate [cell envelope]. zymosteryl oleate transport, ER membrane-cell envelope, no gene assigned.
- phosphate [endoplasmic reticulum] → phosphate [endoplasmic reticulum membrane]. phosphate transport, ER-ER membrane, no gene assigned.
- 1-phosphatidyl-1D-myo-inositol 3-phosphate (1-16:0, 2-16:1) [vacuolar membrane] ⇌ 1-phosphatidyl-1D-myo-inositol 3-phosphate (1-16:0, 2-16:1) [Golgi membrane]. 1-phosphatidyl-1D-myo-inositol 3-phosphate (1-16:0, 2-16:1) transport, vacuolar membrane-Golgi membrane, no gene assigned.
- 1-phosphatidyl-1D-myo-inositol 3-phosphate (1-16:1, 2-16:1) [vacuolar membrane] ⇌ 1-phosphatidyl-1D-myo-inositol 3-phosphate (1-16:1, 2-16:1) [Golgi membrane]. 1-phosphatidyl-1D-myo-inositol 3-phosphate (1-16:1, 2-16:1) transport, vacuolar membrane-Golgi membrane, no gene assigned.
- 1-phosphatidyl-1D-myo-inositol 3-phosphate (1-18:0, 2-16:1) [vacuolar membrane] ⇌ 1-phosphatidyl-1D-myo-inositol 3-phosphate (1-18:0, 2-16:1) [Golgi membrane]. 1-phosphatidyl-1D-myo-inositol 3-phosphate (1-18:0, 2-16:1) transport, vacuolar membrane-Golgi membrane, no gene assigned.
- 1-phosphatidyl-1D-myo-inositol 3-phosphate (1-18:1, 2-16:1) [vacuolar membrane] ⇌ 1-phosphatidyl-1D-myo-inositol 3-phosphate (1-18:1, 2-16:1) [Golgi membrane]. 1-phosphatidyl-1D-myo-inositol 3-phosphate (1-18:1, 2-16:1) transport, vacuolar membrane-Golgi membrane, no gene assigned.
- 1-phosphatidyl-1D-myo-inositol 3-phosphate (1-16:0, 2-18:1) [vacuolar membrane] ⇌ 1-phosphatidyl-1D-myo-inositol 3-phosphate (1-16:0, 2-18:1) [Golgi membrane]. 1-phosphatidyl-1D-myo-inositol 3-phosphate (1-16:0, 2-18:1) transport, vacuolar membrane-Golgi membrane, no gene assigned.
- 1-phosphatidyl-1D-myo-inositol 3-phosphate (1-16:1, 2-18:1) [vacuolar membrane] ⇌ 1-phosphatidyl-1D-myo-inositol 3-phosphate (1-16:1, 2-18:1) [Golgi membrane]. 1-phosphatidyl-1D-myo-inositol 3-phosphate (1-16:1, 2-18:1) transport, vacuolar membrane-Golgi membrane, no gene assigned.
- 1-phosphatidyl-1D-myo-inositol 3-phosphate (1-18:0, 2-18:1) [vacuolar membrane] ⇌ 1-phosphatidyl-1D-myo-inositol 3-phosphate (1-18:0, 2-18:1) [Golgi membrane]. 1-phosphatidyl-1D-myo-inositol 3-phosphate (1-18:0, 2-18:1) transport, vacuolar membrane-Golgi membrane, no gene assigned.
- 1-phosphatidyl-1D-myo-inositol 3-phosphate (1-18:1, 2-18:1) [vacuolar membrane] ⇌ 1-phosphatidyl-1D-myo-inositol 3-phosphate (1-18:1, 2-18:1) [Golgi membrane]. 1-phosphatidyl-1D-myo-inositol 3-phosphate (1-18:1, 2-18:1) transport, vacuolar membrane-Golgi membrane, no gene assigned.
- 1-phosphatidyl-1D-myo-inositol 3,5-bisphosphate (1-16:0, 2-16:1) [vacuolar membrane] ⇌ 1-phosphatidyl-1D-myo-inositol 3,5-bisphosphate (1-16:0, 2-16:1) [cell envelope]. 1-phosphatidyl-1D-myo-inositol 3,5-bisphosphate (1-16:0, 2-16:1) transport, vacuolar membrane-cell envelope, no gene assigned.
- 1-phosphatidyl-1D-myo-inositol 3,5-bisphosphate (1-16:1, 2-16:1) [vacuolar membrane] ⇌ 1-phosphatidyl-1D-myo-inositol 3,5-bisphosphate (1-16:1, 2-16:1) [cell envelope]. 1-phosphatidyl-1D-myo-inositol 3,5-bisphosphate (1-16:1, 2-16:1) transport, vacuolar membrane-cell envelope, no gene assigned.
- 1-phosphatidyl-1D-myo-inositol 3,5-bisphosphate (1-18:0, 2-16:1) [vacuolar membrane] ⇌ 1-phosphatidyl-1D-myo-inositol 3,5-bisphosphate (1-18:0, 2-16:1) [cell envelope]. 1-phosphatidyl-1D-myo-inositol 3,5-bisphosphate (1-18:0, 2-16:1) transport, vacuolar membrane-cell envelope, no gene assigned.
- 1-phosphatidyl-1D-myo-inositol 3,5-bisphosphate (1-18:1, 2-16:1) [vacuolar membrane] ⇌ 1-phosphatidyl-1D-myo-inositol 3,5-bisphosphate (1-18:1, 2-16:1) [cell envelope]. 1-phosphatidyl-1D-myo-inositol 3,5-bisphosphate (1-18:1, 2-16:1) transport, vacuolar membrane-cell envelope, no gene assigned.
- 1-phosphatidyl-1D-myo-inositol 3,5-bisphosphate (1-16:0, 2-18:1) [vacuolar membrane] ⇌ 1-phosphatidyl-1D-myo-inositol 3,5-bisphosphate (1-16:0, 2-18:1) [cell envelope]. 1-phosphatidyl-1D-myo-inositol 3,5-bisphosphate (1-16:0, 2-18:1) transport, vacuolar membrane-cell envelope, no gene assigned.
- 1-phosphatidyl-1D-myo-inositol 3,5-bisphosphate (1-16:1, 2-18:1) [vacuolar membrane] ⇌ 1-phosphatidyl-1D-myo-inositol 3,5-bisphosphate (1-16:1, 2-18:1) [cell envelope]. 1-phosphatidyl-1D-myo-inositol 3,5-bisphosphate (1-16:1, 2-18:1) transport, vacuolar membrane-cell envelope, no gene assigned.
- 1-phosphatidyl-1D-myo-inositol 3,5-bisphosphate (1-18:0, 2-18:1) [vacuolar membrane] ⇌ 1-phosphatidyl-1D-myo-inositol 3,5-bisphosphate (1-18:0, 2-18:1) [cell envelope]. 1-phosphatidyl-1D-myo-inositol 3,5-bisphosphate (1-18:0, 2-18:1) transport, vacuolar membrane-cell envelope, no gene assigned.
- 1-phosphatidyl-1D-myo-inositol 3,5-bisphosphate (1-18:1, 2-18:1) [vacuolar membrane] ⇌ 1-phosphatidyl-1D-myo-inositol 3,5-bisphosphate (1-18:1, 2-18:1) [cell envelope]. 1-phosphatidyl-1D-myo-inositol 3,5-bisphosphate (1-18:1, 2-18:1) transport, vacuolar membrane-cell envelope, no gene assigned.
- H+ [mitochondrion] ⇌ H+ [mitochondrial membrane]. H+ transport, mitochondrion-mitochondrial membrane, no gene assigned.
- CMP [mitochondrion] ⇌ CMP [mitochondrial membrane]. CMP transport, mitochondrion-mitochondrial membrane, no gene assigned.
- phosphate [mitochondrion] ⇌ phosphate [mitochondrial membrane]. phosphate transport, mitochondrion-mitochondrial membrane, no gene assigned.
- diphosphate [mitochondrion] ⇌ diphosphate [mitochondrial membrane]. diphosphate transport, mitochondrion-mitochondrial membrane, no gene assigned.
- ergosterol ester [endoplasmic reticulum membrane] ⇌ ergosterol ester [cytoplasm]. ergosterol ester transport, ER membrane-cytoplasm, no gene assigned.
- phosphatidyl-L-serine [endoplasmic reticulum membrane] ⇌ phosphatidyl-L-serine [cytoplasm]. phosphatidyl-L-serine transport, ER membrane-cytoplasm, no gene assigned.
- phosphatidylcholine [endoplasmic reticulum membrane] ⇌ phosphatidylcholine [cytoplasm]. phosphatidylcholine transport, ER membrane-cytoplasm, no gene assigned.
- phosphatidylethanolamine [endoplasmic reticulum membrane] ⇌ phosphatidylethanolamine [cytoplasm]. phosphatidylethanolamine transport, ER membrane-cytoplasm, no gene assigned.
- triglyceride [endoplasmic reticulum membrane] ⇌ triglyceride [cytoplasm]. triglyceride transport, ER membrane-cytoplasm, no gene assigned.
- H2O [cytoplasm] + spermidine [cytoplasm] + ubiquinone-6 [mitochondrion] → 4-aminobutanal [cytoplasm] + trimethylenediamine [cytoplasm] + ubiquinol-6 [mitochondrion]. deoxyhypusine synthase, cytosolic/mitochondrial, encoded by DYS1 [YHR068W].
- 4-aminobutanal [cytoplasm] ⇌ 4-aminobutanal [mitochondrion]. 4-aminobutanal transport, no gene assigned.
- putrescine [cytoplasm] → putrescine [extracellular]. putrescine excretion, encoded by TPO5 [YKL174C]. PMID 15668236.
- H+ [cytoplasm] + putrescine [extracellular] ⇌ H+ [extracellular] + putrescine [cytoplasm]. putrescine transport, encoded by TPO1 [YLL028W] or TPO4 [YOR273C]. PMID 9920864.
- H+ [vacuole] + putrescine [cytoplasm] ⇌ H+ [cytoplasm] + putrescine [vacuole]. putrescine transport, encoded by TPO1 [YLL028W] or TPO4 [YOR273C]. PMID 11171066.
- spermidine [cytoplasm] → spermidine [extracellular]. spermidine excretion, encoded by TPO5 [YKL174C]. PMID 15668236.
- H+ [cytoplasm] + spermidine [extracellular] ⇌ H+ [extracellular] + spermidine [cytoplasm]. spermidine transport, encoded by AGP2 [YBR132C] or DUR3 [YHL016C] or GAP1 [YKR039W] or TPO1 [YLL028W] or TPO4 [YOR273C] or SAM3 [YPL274W]. PMID 17218313, 9920864.
- H+ [vacuole] + spermidine [cytoplasm] ⇌ H+ [cytoplasm] + spermidine [vacuole]. spermidine transport, encoded by TPO1 [YLL028W] or TPO4 [YOR273C]. PMID 11171066.
Boundary reactions, extracellular, both ways: ironIII; copperII; carbon monoxide; ammonium; D-glucose; H+; ironII; oxygen; phosphate; potassium; sodium; sulphate; H2O.
Boundary reactions, extracellular, leaves the system: coprogen; ferrichrome; TAFC; enterobactin; ferrioxamineB; (1->3)-beta-D-glucan; (R)-carnitine; (R)-lactate; (R)-mevalonate; (R)-pantothenate; (R,R)-2,3-butanediol; (S)-3-methyl-2-oxopentanoate; (S)-lactate; (S)-malate; 1-(sn-glycero-3-phospho)-1D-myo-inositol; 1-acylglycerophosphocholine; 2'-deoxyadenosine; 2'-deoxyguanosine; 2'-deoxyinosine; 2'-deoxyuridine; 2-isopropylmalate; 2-methylbutanal; 2-methylbutanol; 2-methylbutyl acetate; 2-oxoglutarate; 2-phenylethanol; 3-methylbutanal; 4-aminobenzoate; 5-formyltetrahydrofolic acid; 7,8-diaminononanoate; 8-amino-7-oxononanoate; 9H-xanthine; acetaldehyde; acetate; adenine; adenosine 3',5'-bismonophosphate; adenosine; allantoate; allantoin; trehalose; alpha-D-glucosamine 6-phosphate; bicarbonate; biotin; carbon dioxide; choline; citrate; cytidine; cytosine; D-arabinose; D-fructose; D-galactose; D-galacturonate; D-glucitol; D-mannose; D-ribose; D-xylose; decanoate; deoxycytidine; dTTP; episterol; ergosterol; ethanol; ethanolamine; ethyl acetate; fecosterol; FMN; folate; formate; fumarate; gamma-aminobutyrate; glutathione disulfide; glutathione; glycerol; L-glycine; glycolaldehyde; glyoxylate; guanine; guanosine; hexadecanal; hypoxanthine; indol-3-ylacetaldehyde; inosine; isoamyl acetate; isoamylol; isobutanol; isobutyl acetate; isobutyraldehyde; L-alanine; L-arabinitol; L-arabinose; L-arginine; L-asparagine; L-aspartate; L-cysteine; L-glucitol; L-glutamate; L-glutamine; L-histidine; L-homoserine; L-isoleucine; L-leucine; L-lysine; L-methionine; L-phenylalanine; L-proline; L-serine; L-sorbose; L-threonine; L-tryptophan; L-tyrosine; L-valine; lanosterol; laurate; maltose; myo-inositol; N,N'-diformyldityrosine; nicotinate; NMN; octanoate; ornithine; oxaloacetate; palmitate; palmitoleate; pectin; phenethyl acetate; phenylacetaldehyde; putrescine; pyridoxine; pyruvate; riboflavin; S-adenosyl-L-methionine; S-methyl-L-methionine; sn-glycero-3-phosphocholine; spermidine; spermine; stearate; succinate; sucrose; sulphite; taurine; TDP; thiamine; TMP; thymidine; tryptophol; uracil; urea; uridine; xanthosine; xylitol.
Boundary reactions, extracellular, leaves the system: zymosterol; 14-demethyllanosterol; ergosta-5,7,22,24(28)-tetraen-3beta-ol; butyrate; hexanoate; oleate; myristate; raffinose; melibiose.
Boundary reactions, cytoplasm, leaves the system: biomass.